Reaction: (2R)-3-phospho-glyceroyl phosphate (MNXM1364464) + H2O (WATER) = H(+) (MNXM1) + (2R)-3-phosphoglycerate (MNXM727604) + phosphate (MNXM9)
Mass and charge balanced.
Compounds:
- (2R)-3-phospho-glyceroyl phosphate (MNXM1364464; chebi:57604), C3H4O10P2, charge -4, SMILES O=C(OP(=O)([O-])[O-])[C@H](O)COP(=O)([O-])[O-]
- H2O (WATER; mnx:WATER), H2O, charge 0, SMILES [H]O[H]
- H(+) (MNXM1; mnx:PROTON), H, charge 1, SMILES [H+]
- (2R)-3-phosphoglycerate (MNXM727604; chebi:58272), C3H4O7P, charge -3, SMILES O=C([O-])[C@H](O)COP(=O)([O-])[O-]
- phosphate (MNXM9; chebi:43474), HO4P, charge -2, SMILES [H]OP(=O)([O-])[O-]

The same reaction in each source database:
- BiGG: 3-Phospho-D-glycerate + H+ + Phosphate = 3-Phospho-D-glyceroyl phosphate + H2O H2O
- KEGG: 3-Phospho-D-glyceroyl phosphate + H2O <=> 3-Phospho-D-glycerate + Orthophosphate
- ModelSEED: H2O + 1,3-Bisphospho-D-glycerate = Phosphate + H+ + 3-Phosphoglycerate
- VMH: Water + 3-Phospho-D-glyceroyl phosphate => h + hydrogenphosphate + 3-Phospho-D-glycerate

Names: Acylphosphatase, chloroplast; Acylphosphatase; 3-phospho-D-glyceroyl phosphate phosphohydrolase; 3-Phospho-D-glyceroyl phosphate phosphohydrolase; R01515; R_ACPh; acylphosphatase
EC numbers: 3.6.1.7 (acylphosphatase)
Source identifiers: BiGG ACPh, BiGG ACYP, KEGG R01515, ModelSEED rxn01103, ModelSEED rxn34191, VMH ACYP
MetaNetX MNXR95410
